RPS14 (ribosomal protein S14)
Signalling relations curated in SPIKE. Organism: Homo sapiens.

- Member of: 40S ribosomal complex (complex); Ribosomal proteins (family)
- Interacts with: COG6 (IP) [PMID 16713569]; VPS39 (IP) [PMID 16713569]; SMAD2 (IP) [PMID 15231748, 16713569]; POLR1D (IP) [PMID 16713569]; IKBKE (Y2H) [PMID 17145710]; MAP3K1 (Y2H) [PMID 14743216, 17145710]; NFKB2 (Y2H) [PMID 14743216, 17145710]; RIPK2 (Y2H) [PMID 17145710, 17353931]; TAF9 (IP) [PMID 16713569]; MCC (Y2H) [PMID 17145710]; RASSF8 (IP) [PMID 16713569]; TNIK (Y2H) [PMID 17145710]; TSC22D1 (Y2H) [PMID 17145710]; TNFRSF1B (Y2H) [PMID 14743216, 17145710]; TRIP6 (Y2H) [PMID 17145710, 17353931]; FRA10AC1 (IP) [PMID 16713569]; AK3 (Y2H) [PMID 16189514]; GRB2 (Y2H) [PMID 17145710]; IKBKG (Y2H) [PMID 14743216, 17145710]; MAGEB2 (Y2H) [PMID 17145710, 17353931]; DYNLL2 (IP) [PMID 16713569]; NELFCD (IP) [PMID 17353931]; EIF1B (Y2H) [PMID 17145710]; RELB (Y2H) [PMID 14743216, 17145710]; HLA-B (Y2H) [PMID 17145710]
- Interacts with: SMYD2 (Y2H) [PMID 17145710]; RELA (Y2H) [PMID 14743216, 17145710]